MNXR133939: UMP/CMP kinase

Reaction: 1-beta-D-Arabinofuranosylcytosine 5'-monophosphate + ATP = 1-beta-D-Arabinofuranosylcytosine 5'-diphosphate + ADP
Not balanced or not checked.
Compounds:
- 1-beta-D-Arabinofuranosylcytosine 5'-monophosphate (MNXM164032; sabiorkM:23783), C9H14N3O8P, charge 0, SMILES N=C1C=CN([C@@H]2O[C@H](COP(=O)(O)O)[C@@H](O)[C@@H]2O)C(O)=N1
- ATP (MNXM3; chebi:30616), C10H12N5O13P3, charge -4, SMILES NC1=NC=NC2=C1N=CN2[C@@H]1O[C@H](COP(=O)([O-])OP(=O)([O-])OP(=O)([O-])[O-])[C@@H](O)[C@H]1O
- 1-beta-D-Arabinofuranosylcytosine 5'-diphosphate (MNXM165469; sabiorkM:23752)
- ADP (MNXM40333; chebi:456216), C10H12N5O10P2, charge -3, SMILES NC1=NC=NC2=C1N=CN2[C@@H]1O[C@H](COP(=O)([O-])OP(=O)([O-])[O-])[C@@H](O)[C@H]1O
EC numbers: 2.7.4.14 (UMP/CMP kinase)

The same reaction in each source database:
- SABIO-RK 9721: ATP + 1-beta-D-Arabinofuranosylcytosine 5'-monophosphate = ADP + 1-beta-D-Arabinofuranosylcytosine 5'-diphosphate
